MNXR150642: beta-amyrin,[reduced NADPH---hemoprotein reductase]:oxygen oxidoreductase (hydroxylating)

Reaction: beta-amyrin + [Reduced NADPH---hemoprotein reductase] + O2 = 11alpha-hydroxy-beta-amyrin + [Oxidized NADPH---hemoprotein reductase] + H2O
Not balanced or not checked.
EC numbers: 1.14.14.152 (beta-amyrin 11-oxidase)

The same reaction in each source database:
- KEGG R09815 (beta-amyrin,[reduced NADPH---hemoprotein reductase]:oxygen oxidoreductase (hydroxylating)): beta-Amyrin + [Reduced NADPH---hemoprotein reductase] + Oxygen <=> 11alpha-Hydroxy-beta-amyrin + H2O + [Oxidized NADPH---hemoprotein reductase]
